Reaction catalysed:
- S-ubiquitinyl-[E2 ubiquitin-conjugating enzyme]-L-cysteine + [acceptor protein]-L-lysine = [E2 ubiquitin-conjugating enzyme]-L-cysteine + N(6)-ubiquitinyl-[acceptor protein]-L-lysine
Cofactors recorded on its proteins: Mg(2+) (27), Mn(2+) (24), Ca(2+) (15), [4Fe-4S] cluster (2)
Pathways recorded on its proteins:
- Protein modification; protein ubiquitination (1213)
- Protein modification; protein sumoylation (14)
- Protein degradation; proteasomal ubiquitin-dependent pathway (8)
- Protein modification; protein neddylation (5)

Swiss-Prot proteins (1453 in 141 organisms):
- Acanthamoeba polyphaga mimivirus (APMV): MIMI_R795 (Q5UQ40)
- Ailuropoda melanoleuca (Giant panda): RFWD3 (D2HWM5), RNF146 (D2H0Y8), RNF152 (D2H6Z0), RNF182 (D2H788), TRIM2 (D2GXS7)
- Alouatta sara (Bolivian red howler monkey): TRIM5 (Q5D7I6)
- Arabidopsis thaliana (Mouse-ear cress): AIP2 (Q8RXD3), AIRP1 (Q93ZF6), AIRP2 (Q9M022), APD1 (Q0WS06), APD2 (Q6DBH0), APD3 (B3H754), APD4 (F4ISV9), ATL21A (P0CH01), ATL21B (P0CH02), ATL21C (P0CH03), ATL10 (P0C034), ATL11 (Q84W40), ATL12 (Q9SL78), ATL13 (Q940Q4), ATL14 (Q9M0C3), ATL15 (Q9SK92), ATL16 (Q9LSW9), ATL17 (Q8LF65), ATL18 (Q9SZL4), ATL19 (Q9C919), ATL1 (P93823), ATL20 (Q9C7E9), ATL22 (Q9SKK8), ATL23 (Q8L9W3), ATL28 (Q6NKR1), ATL29 (O49691), ATL2 (Q8L9T5), ATL30 (Q9FIR0), ATL31 (Q8LGA5), ATL32 (Q8W571), ATL33 (O80927), ATL34 (Q9C7I1), ATL35 (Q9M0R6), ATL36 (Q9M0R5), ATL37 (Q9M0R4), ATL38 (O64762), ATL39 (Q9M0R7), ATL3 (Q9XF63), ATL40 (Q9SLC4), ATL41 (Q9SLC3), ATL42 (Q5XF85), ATL43 (Q5EAE9), ATL44 (O22755), ATL45 (Q9ZT49), ATL46 (Q9FL07), ATL47 (Q8GW38), ATL48 (Q7X843), ATL49 (Q9ZV53), ATL4 (Q9LY41), ATL50 (Q9FHG8), ATL51 (Q9SRQ8), ATL52 (Q9LF64), ATL53 (P0C041), ATL54 (Q8LFY8), ATL55 (Q9LX93), ATL56 (Q9ZV51), ATL57 (Q9SJJ7), ATL58 (Q570X5), ATL59 (Q9SN27), ATL5 (Q9LZJ6), ATL60 (P0C035), ATL61 (Q9LUL6), ATL62 (Q9LJL6), ATL63 (Q9LUZ9), ATL64 (O22255), ATL65 (Q67YI6), ATL66 (Q9SRM0), ATL67 (O82353), ATL68 (Q9M313), ATL69 (Q9FL42), ATL6 (Q8RXX9), ATL70 (Q8RX29), ATL71 (Q9FG21), ATL72 (Q9SG96), ATL73 (Q9FLC6), ATL74 (Q9LZV8), ATL75 (Q94BY6), ATL76 (Q6NML0), ATL77 (Q9LS99), ATL78 (Q6NQG7), ATL79 (Q9FGJ6), ATL7 (Q9SN28), ATL80 (Q9LM69), ATL81 (Q9LQM2), ATL8 (Q8LC69), ATL9 (O64763), RF178 (Q8GW10), BBR (Q9LT17), BB (Q8L649), BOI (O81851), HUB1 (Q8RXD6), HUB2 (Q9C895), BRG1 (Q9FHE4), BRG2 (F4IDI6), BRG3 (Q9LDD1), BRIZ1 (E5KGE0), BRIZ2 (O80996), MKRN (Q6IDS6), At3g63550 (E0X9N4), CHIP (Q9SRS9), CIP8 (Q9SPL2), COP1 (P43254), CSU1 (Q9SY88), DA2L (Q940G8), DA2 (Q93YV5), DRIP1 (Q9M9Y4), DRIP2 (Q94AY3), At3g23060 (Q9LS86), EDA40 (F4JSV3), FLY1 (Q5PP23), FLY2 (Q500V2), HAKAI (Q9LFC0), HEI10 (F4HRI2), HOS1 (Q84JU6), HRD1A (Q9LW77), HRD1B (Q6NPT7), JMJ24 (F4HZD1), KEG (Q9FY48), LOG2 (Q9S752), At5g58410 (Q9FGI1), LUL1 (Q9LYW5), LUL2 (Q9LFH6), LUL3 (Q84ME1), LUL4 (Q8LA32), MBR1 (Q9ZQF9), MBR2 (O49500), MIEL1 (Q8VZK0), MPSR1 (Q9LQX2), NLA (Q9SRX9), ORTH1 (Q9FKA7), ORTH2 (Q8VYZ0), ORTH3 (Q9FVS2), ORTH4 (Q9C8E1), ORTH5 (Q680I0), ORTHL (Q681I0), PEX10 (Q9SYU4), CYP65 (Q9FJX0), At5g47430 (B9DFV2), PQT3 (F4JP52), PRP19B (O22785), PRT1 (Q8LBL5), PRT6 (F4KCC2), PUB10 (Q9C9A6), PUB11 (Q8GUG9), PUB12 (Q9ZV31), PUB13 (Q9SNC6), PUB14 (Q8VZ40), PUB15 (Q681N2), PUB16 (Q9LZW3), PUB17 (Q9C7R6), PUB18 (Q9XIJ5), PUB19 (O80742), PUB20 (Q9C8D1), PUB21 (Q5PNY6), PUB22 (Q9SVC6), PUB23 (Q84TG3), PUB24 (Q9SF15), PUB25 (Q9LT79), PUB26 (Q9FXA4), PUB27 (Q9FLF4), PUB28 (Q9LXE3), PUB29 (Q9LSA6), PUB2 (Q5XEZ8), PUB30 (Q058P4), PUB31 (Q9FHN9), PUB32 (Q94A51), PUB33 (Q8GUH1), PUB34 (Q8S8S7), PUB35 (Q9SW11), PUB36 (Q8GZ84), PUB37 (Q683D5), PUB38 (Q9FJP6), PUB39 (Q9STT1), PUB3 (Q8GWV5), PUB40 (Q9FL17), PUB41 (Q0WUF6), PUB42 (Q9CAA7), PUB43 (Q9SFX2), PUB44 (Q9LM76), PUB45 (Q9C7G1), PUB46 (Q3E9F7), PUB47 (Q3E9F6), PUB48 (Q3E9F5), PUB4 (O22193), PUB50 (Q9FGD7), PUB51 (Q9FKG5), PUB52 (Q9FKG6), PUB53 (Q9LU47), PUB54 (Q9LQ92), PUB55 (P0C6E7), PUB56 (Q8GXQ7), PUB57 (Q9SGT1), PUB58 (Q9SGT2), PUB5 (O23225), PUB62 (Q6DBN5), PUB63 (Q58FY4), PUB6 (O48700), PUB7 (Q9CAG5), PUB8 (O81902), PUB9 (Q9SRT0), RDUF1 (Q9SNB6), DURF2 (Q940T5), RF298 (Q0WPJ7), RF4 (Q9ZVT8), RFI2 (O82239), RGLG1 (Q9SS90), RGLG2 (Q9LY87), RGLG3 (Q8RX26), RGLG4 (Q9SAL0), RGLG5 (Q8LB88), RHA1A (Q9SUS4), RHA1B (Q9SUS5), RHA2A (Q9ZT50), RHA2B (Q9ZU51), RHA4A (Q84TF5), RHB1A (Q2HIJ8), RHC1A (O22197), RHC2A (O22283), RHF1A (Q4TU14), RHF2A (Q9ZT42), RHG1A (Q9FMM4), RHY1A (Q852U6), RIE1 (Q8GUU2), RIN2 (Q8VYC8), RIN3 (Q8W4Q5), At1g12760 (Q9LN71), At1g63170 (Q8LDB8), At3g02290 (Q8LE94), At4g11680 (Q93Z92), RKP (Q9SIZ8), RMA1 (O64425), RMA2 (P93030), RMA3 (Q8GUK7), RING1A (Q9FKW0), RING1B (Q0WX00), At3g19950 (Q8LPN7), RZF1 (Q94AK4), SDIR1 (Q9M2S6), SGIP1 (Q9SD71), SGR9 (Q8GXF8), At5g37930 (Q84K34), At5g62800 (Q9FM14), SINAT1 (P93748), SINAT2 (Q9M2P4), SINAT3 (Q84JL3), SINAT4 (Q9STN8), SINAT5 (Q8S3N1), At1g66610 (Q9C6H4), At1g66620 (Q9C6H3), At1g66630 (Q9C6H2), At1g66650 (Q9C9M0), At1g66660 (Q7XA77), At5g37870 (Q9FKD9), At5g37890 (Q9FKD7), At5g37900 (Q9FKD6), At5g37910 (Q9FKD5), SIS3 (Q8GYT9), SP1 (Q8L7N4), SPL1 (Q94HV7), SPL2 (Q9SYH3), SUD1 (F4JKK0), PUB1 (Q9LF41), WAV3 (Q9LTA6), WAVH1 (Q9ZQ46), WAVH2 (Q0WQX9), XBAT31 (Q94B55), XBAT32 (Q6NLQ8), XBAT33 (Q4FE45), XBAT34 (Q9FPH0), XBAT35 (Q4FE47), XERICO (Q9SI09), RZPF34 (Q9FFB6)
- Aspergillus fumigatus (strain ATCC MYA-4609 / CBS 101355 / FGSC A1100 / Af293) (Neosartorya fumigata): bre1 (Q4WDD7), dscA (E9QSG0), dscB (Q4WQ60), cyp8 (Q4WVU5), rad18 (Q4WZJ6), rad5 (Q4WVM1)
- Aspergillus fumigatus (strain CBS 144.89 / FGSC A1163 / CEA10) (Neosartorya fumigata): dscA (B0XQY0), dscB (B0Y6Z7)
- Aspergillus nidulans (strain FGSC A4 / ATCC 38163 / CBS 112.46 / NRRL 194 / M139) (Emericella nidulans): cyp8 (Q5AXT6), uvsH (Q02398), rad5 (Q5BHD6)
- Aspergillus oryzae (strain ATCC 42149 / RIB 40) (Yellow koji mold): bre1 (Q2U9B0), cyp8 (Q2U5W8)
- Ateles geoffroyi (Black-handed spider monkey) (Geoffroy's spider monkey): TRIM5 (Q5D7I1)
- Autographa californica nuclear polyhedrosis virus (AcMNPV): IE2 (P24647)
- Beauveria bassiana (strain ARSEF 2860) (White muscardine disease fungus) (Tritirachium shiotae): RAD18 (J5JS29)
- Bombyx mori nuclear polyhedrosis virus (BmNPV): IE2 (O92503)
- Bos taurus (Bovine): BRCA1 (Q864U1), RNF20 (A2VDP1), KCMF1 (Q1LZE1), TRIM71 (E1BJS7), MAEA (Q3MHJ2), MARCHF2 (Q32L65), MARCHF3 (A0JN69), MARCHF5 (Q3ZC24), MARCHF8 (Q0VD59), NOSIP (Q3SWY5), NSMCE1 (Q3T0X7), PRPF19 (Q08E38), RNF113A (Q67ER4), RNF146A (E1B7X3), RNF146B (Q3T139), RNF112 (Q08DF2), RNF114 (Q4U5R4), RNF126 (Q0II22), RNF128 (Q29RU0), RNF138 (Q32LN5), RNF168 (Q0IIM1), RNF169 (F1MRW8), RNF170 (F1MK05), RNF181 (Q3T0W3), RNF183 (Q3SWY0), RNF186 (Q3T0Y9), RNF220 (Q08DV5), RNF10 (Q08E13), RNF13 (Q0VD51), RNF25 (Q5E9N3), RNF34 (Q5E9J6), RNF8 (Q2HJ46), TRIM21 (Q7YRV4), SH3RF1 (A5D7F8), TMEM129 (Q08DK0), TRAF6 (Q3ZCC3), TRIM10 (Q5E9G4), TRIM11 (A0JN74), TRIM13 (Q32L60), TRIM17 (Q2T9Z0), TRIM38 (Q58DK8), TRIM45 (Q5BIM1), TRIM56 (E1BD59), TRIM2 (A4IF63), TRIM9 (Q29RQ5), UBE4A (A5PKG6), UHRF1 (A7E320), ZNRF1 (F1MM41)
- Bovine herpesvirus 1.1 (strain Cooper) (BoHV-1) (Infectious bovine rhinotracheitis virus): BICP0 (P29128)
- Bovine herpesvirus 1.2 (strain K22) (BoHV-1) (Infectious bovine rhinotracheitis virus): BICP0 (P29836)
- Bovine herpesvirus 4 (strain DN-599) (BoHV-4) (Movar virus): IE1 (P27426)
- Caenorhabditis briggsae: rfp-1 (Q60YN5), sel-11 (A8Y4B2), CBG25264 (B6IFN4), siah-1 (A8X679)
- Caenorhabditis elegans: brd-1 (Q21209), brap-2 (Q95QN6), brc-1 (B6VQ60), rfp-1 (P34537), sel-11 (Q20798), kcmf-1 (P34664), Y54E10A.11 (Q65XX2), marc-3 (Q93227), lep-2 (Q9N373), prx-10 (C0HKD7), cyn-4 (P52012), prp-19 (Q10051), spat-3 (H2KYH3), rle-1 (O45962), rnf-113 (O17917), rnf-121 (Q09251), rnf-145 (Q95Y82), rnf-5 (Q09463), siah-1 (Q965X6), trim-21 (O16616), arc-1 (Q09654), trul-1 (P90990), ufd-2 (Q09349), ubr-1 (P91133), ubr-4 (A0A0S4XR36)
- Callithrix jacchus (White-tufted-ear marmoset) (Simia Jacchus): TRIM2 (F7H9X2)
- Candida albicans (strain SC5314 / ATCC MYA-2876) (Yeast): BRE1 (Q5A4X0), RAD18 (Q5A4N5), RAD5 (Q5ACX1)
- Candida glabrata (strain ATCC 2001 / BCRC 20586 / JCM 3761 / NBRC 0622 / NRRL Y-65 / CBS 138) (Yeast) (Nakaseomyces glabratus): BRE1 (Q6FWF3), RAD18 (Q6FPI4), RAD5 (Q6FY76)
- Canis lupus familiaris (Dog) (Canis familiaris): BIRC3 (A1E2V0), BRCA1 (Q95153), MDM2 (P56950), RING1 (Q5TJF3)
- Capsicum annuum (Capsicum pepper): RMA1H1 (Q6R567)
- Cebuella pygmaea (Pygmy marmoset) (Callithrix pygmaea): TRIM5 (Q5D7I5)
- Cercocebus atys (Sooty mangabey) (Cercocebus torquatus atys): TRAF6 (B6CJY4)
- Cercopithecine herpesvirus 9 (strain DHV) (CeHV-9) (Simian varicella virus): Q9E1W2
- Chlorocebus aethiops (Green monkey) (Cercopithecus aethiops): MARCHF5 (Q0X0A5), TRIM5 (Q587N7)
- Chlorocebus pygerythrus (Vervet monkey) (Cercopithecus pygerythrus): TRIM5 (Q5C8U4)
- Chlorocebus tantalus (Tantalus monkey) (Cercopithecus tantalus): TRIM5 (Q5C8U3)
- Choristoneura fumiferana nuclear polyhedrosis virus (CfMNPV): IE2 (Q8QME4)
- Citrobacter rodentium: nleG1 (A0A482PJF5), nleG7 (A0A482PUS2), nleG8 (A0A482PJY4)
- Colobus guereza (Mantled guereza) (Eastern black-and-white colobus monkey): TRIM5 (Q5D7J0)
- Cowpox virus (strain Brighton Red) (CPV): OPG021 (Q8QN38)
- Cowpox virus (strain GRI-90 / Grishak) (CPV): OPG021 (P87607)
- Cricetulus griseus (Chinese hamster) (Cricetulus barabensis griseus): PEX2 (Q06438)
- Cryptococcus deneoformans (strain B-3501A) (Cryptococcus neoformans var. neoformans serotype D): BRE1 (P0CQ63), CYP8 (P0CP91), RAD5 (P0CQ67)
- Cryptococcus deneoformans (strain JEC21 / ATCC MYA-565) (Cryptococcus neoformans var. neoformans serotype D): BRE1 (P0CQ62), CYP8 (P0CP90), RAD5 (P0CQ66)
- Danio rerio (Zebrafish) (Brachydanio rerio): chfr (A5WW08), e4f1 (Q4V8R6), kcmf1 (Q7T321), trim71 (E7FAM5), maea (Q7SXR3), marchf2 (Q1LVZ2), marchf4 (Q0P496), marchf5 (Q6NYK8), mdm2 (O42354), mgrn1 (Q7ZUL9), mib1 (Q804S5), mkrn1 (Q4VBT5), mkrn2 (Q9DFG8), mul1a (Q5M7X9), mylipa (Q6TEM9), mylipb (Q05AK5), nosip (Q5U3S7), nsmce1 (Q6DGT7), pex2 (E7F4V8), pias4a (F1R4C4), ppp1r11 (Q568K2), pdzrn3b (E7FDW2), rnf213a (A0A0R4IBK5), rnf213b (A0A0R4I9Y1), rag1 (O13033), rnf2 (Q803I4), rnf146 (Q7ZUK0), rnf152 (Q58EC8), rnf168 (Q7T308), rnf169 (E7FAP1), rnf170 (Q7SZN2), rnf181 (Q7ZW78), rnf185 (Q6PC78), rnf25 (Q7SXJ6), rnf41 (Q7ZW16), rnf8 (Q803C1), rnft1 (Q6NZ21), sh3rf1 (A5D8S5), siah1 (Q7ZVG6), siah2l (Q7SYL3), syvn1 (Q803I8), tmem129 (Q6PD82), traf6 (Q6IWL4), trim33 (Q6E2N3), ubr3 (F1QJX5), uhrf1 (E7EZF3), wdr24 (Q7ZVL2), znf598 (Q6PFK1), znrf1 (Q6P4U6), znrf2 (Q08CN9), znrf3 (A5WWA0)
- Debaryomyces hansenii (strain ATCC 36239 / CBS 767 / BCRC 21394 / JCM 1990 / NBRC 0083 / IGC 2968) (Yeast) (Torulaspora hansenii): BRE1 (Q6BWW6), RAD18 (Q6BLM3), RAD5 (Q6BIP2)
- Dictyostelium discoideum (Social amoeba): bre1 (Q86KL1), cblA-1 (Q557E7), rnf160 (Q555H8), pex10 (Q54S31), prp19 (Q7KWK5), ubr7 (Q54DV0), wdr24 (Q54JS5)
- Drosophila erecta (Fruit fly): sina (P61093)
- Drosophila melanogaster (Fruit fly): Bre1 (Q9VRP9), Diap1 (Q24306), dx (Q23985), Fancl (Q8T913), gol (Q06003), gzl (Q9VI20), Hakai (M9PBE2), sip3 (Q95SP2), Iru (Q9VHI7), Kcmf1 (Q95RX5), Ltn1 (Q9VW09), mib1 (Q9VUX2), msl-2 (P50534), Mul1 (Q9VZJ9), Nse1 (Q9VMA0), Sce (Q9VB08), CG7694 (Q9VE61), sinah (Q8T3Y0), sina (P21461), Topors (Q9V8P9), Trim9 (M9MRI4), Ubr1 (Q9VX91), Ubr3 (Q9W3M3), Wdr24 (Q9XZ25)
- Drosophila virilis (Fruit fly): sina (P29304)
- Drosophila willistoni (Fruit fly): sina (Q8I147)
- Ectromelia virus (strain Moscow) (ECTV) (Mousepox virus): OPG021 (Q85318)
- Equine herpesvirus 1 (strain Ab4p) (EHV-1) (Equine abortion virus): 63 (P28990)
- Equine herpesvirus 1 (strain V592) (EHV-1) (Equine abortion virus): ICP0 (P84445)
- Equus caballus (Horse): MDM2 (P56951)
- Eremothecium gossypii (strain ATCC 10895 / CBS 109.51 / FGSC 9923 / NRRL Y-1056) (Yeast) (Ashbya gossypii): BRE1 (Q757D9), HRD1 (Q75CC8), RAD18 (Q75EN0), RAD5 (Q753V5)
- Erythrocebus patas (Red guenon) (Cercopithecus patas): TRIM5 (Q5D7I3)
- Escherichia coli O157:H7: nleG8 (Q8XAN6)
- Felis catus (Cat) (Felis silvestris catus): MDM2 (Q7YRZ8)
- Gallus gallus (Chicken): RNF20 (Q5ZLS3), CBL (Q98TY6), STUB1 (Q5ZHY5), CBLL1 (Q5ZHZ4), TRIM71 (Q1PRL4), LTN1 (E1C231), MAEA (Q5F398), MARCHF5 (Q5ZJ41), MIB2 (Q5ZIJ9), MSL2 (A0A1D5NVS8), PRPF19 (Q5ZMA2), RAG1 (P24271), RNF152 (E1C2W7), RNF166 (Q5F3B2), RNF185 (Q5ZIR9), RNF13 (Q90972), WDR24 (Q5ZMV9)
- Gibberella zeae (strain ATCC MYA-4620 / CBS 123657 / FGSC 9075 / NRRL 31084 / PH-1) (Wheat head blight fungus) (Fusarium graminearum): BRE1 (Q4I7N9), CYP8 (Q4IBK5), RAD5 (Q4IJ84)
- Ginglymostoma cirratum (Nurse shark) (Squalus cirratus): rag1 (Q90523)
- Gorilla gorilla gorilla (Western lowland gorilla): BRCA1 (Q6J6I8), RING1 (A1YER5), TRIM5 (Q5C8T6)
- Gossypium hirsutum (Upland cotton) (Gossypium mexicanum): RING1 (P0CH30)
- Homo sapiens (Human): ARK2C (Q6ZSG1), BARD1 (Q99728), BFAR (Q9NZS9), BIRC2 (Q13490), BIRC3 (Q13489), BIRC7 (Q96CA5), BRAP (Q7Z569), BRCA1 (P38398), RNF20 (Q5VTR2), RNF40 (O75150), CBLB (Q13191), CBLC (Q9ULV8), CBLL2 (Q8N7E2), CBL (P22681), CHFR (Q96EP1), STUB1 (Q9UNE7), TRAF3IP2 (O43734), CCNB1IP1 (Q9NPC3), CNOT4 (O95628), COP1 (Q8NHY2), DCST1 (Q5T197), DTX1 (Q86Y01), DTX2 (Q86UW9), DTX3L (Q8TDB6), DTX3 (Q8N9I9), DTX4 (Q9Y2E6), DZIP3 (Q86Y13), E4F1 (Q66K89), FANCL (Q9NW38), RNF130 (Q86XS8), CBLL1 (Q75N03), HLTF (Q14527), IRF2BP1 (Q8IU81), IRF2BPL (Q9H1B7), JADE2 (Q9NQC1), KCMF1 (Q9P0J7), TRIM71 (Q2Q1W2), LNX1 (Q8TBB1), LRSAM1 (Q6UWE0), LTN1 (O94822), MAP3K1 (Q13233), MAEA (Q7L5Y9), MARCHF1 (Q8TCQ1), MARCHF2 (Q9P0N8), MARCHF3 (Q86UD3), MARCHF4 (Q9P2E8), MARCHF5 (Q9NX47), MARCHF6 (O60337), MARCHF7 (Q9H992), MARCHF8 (Q5T0T0), MARCHF9 (Q86YJ5), MARCHF10 (Q8NA82), MARCHF11 (A6NNE9), MDM2 (Q00987), MEX3C (Q5U5Q3), MGRN1 (O60291), MIB1 (Q86YT6), MIB2 (Q96AX9), MKRN1 (Q9UHC7), MKRN2 (Q9H000), MKRN3 (Q13064), MKRN4P (Q13434), MSL2 (Q9HCI7), MUL1 (Q969V5), MYLIP (Q8WY64), NEURL1B (A8MQ27), NEURL1 (O76050), NEURL3 (Q96EH8), NHLRC1 (Q6VVB1), NOSIP (Q9Y314), NSMCE1 (Q8WV22), OBI1 (Q5W0B1), PELI1 (Q96FA3), PELI2 (Q9HAT8), PELI3 (Q8N2H9), PEX10 (O60683), PEX2 (P28328), PHF7 (Q9BWX1), PIAS4 (Q8N2W9), PJA1 (Q8NG27), PJA2 (O43164), PPP1R11 (O60927), PPIL2 (Q13356), PRPF19 (Q9UMS4), PDZRN3 (Q9UPQ7), RNF113A (O15541), RNF212B (A8MTL3), RAD18 (Q9NS91), RAG1 (P15918), RBBP6 (Q7Z6E9), RBX1 (P62877), RNF7 (Q9UBF6), RC3H1 (Q5TC82), RC3H2 (Q9HBD1), RFFL (Q8WZ73), RFWD3 (Q6PCD5), RING1 (Q06587), RNF2 (Q99496), RMND5A (Q9H871), RMND5B (Q96G75), RNF103 (O00237), RNF111 (Q6ZNA4), RNF112 (Q9ULX5), RNF114 (Q9Y508), RNF115 (Q9Y4L5), RNF121 (Q9H920), RNF123 (Q5XPI4), RNF125 (Q96EQ8), RNF126 (Q9BV68), RNF128 (Q8TEB7), RNF133 (Q8WVZ7), RNF135 (Q8IUD6), RNF138 (Q8WVD3), RNF139 (Q8WU17), RNF145 (Q96MT1), RNF146 (Q9NTX7), RNF149 (Q8NC42), RNF152 (Q8N8N0), RNF157 (Q96PX1), RNF166 (Q96A37), RNF167 (Q9H6Y7), RNF168 (Q8IYW5), RNF169 (Q8NCN4), RNF170 (Q96K19), RNF180 (Q86T96), RNF181 (Q9P0P0), RNF182 (Q8N6D2), RNF183 (Q96D59), RNF185 (Q96GF1), RNF186 (Q9NXI6), RNF187 (Q5TA31), RNF213 (Q63HN8), RNF216 (Q9NWF9), RNF220 (Q5VTB9), RNF10 (Q8N5U6), RLIM (Q9NVW2), RNF13 (O43567), RNF25 (Q96BH1), RNF26 (Q9BY78), RNF34 (Q969K3), UBOX5 (O94941), RNF38 (Q9H0F5), RNF39 (Q9H2S5), RNF41 (Q9H4P4), RNF43 (Q68DV7), RNF4 (P78317), RNF5 (Q99942), RNF6 (Q9Y252), RNF8 (O76064), RNFT1 (Q5M7Z0), TRIM21 (P19474), SH3RF1 (Q7Z6J0), SH3RF2 (Q8TEC5), SH3RF3 (Q8TEJ3), SHPRH (Q149N8), SIAH1 (Q8IUQ4), SIAH2 (O43255), SYVN1 (Q86TM6), TRIM24 (O15164), TRIM28 (Q13263), TMEM129 (A0AVI4), TOPORS (Q9NS56), TRAF2 (Q12933), TRAF3 (Q13114), TRAF4 (Q9BUZ4), TRAF6 (Q9Y4K3), TRAF7 (Q6Q0C0), TRAIP (Q9BWF2), TRIM10 (Q9UDY6), TRIM11 (Q96F44), TRIM13 (O60858), TRIM15 (Q9C019), TRIM16 (O95361), TRIM17 (Q9Y577), MID1 (O15344), TRIM22 (Q8IYM9), TRIM23 (P36406), TRIM25 (Q14258), TRIM26 (Q12899), TRIM27 (P14373), TRIM31 (Q9BZY9), TRIM32 (Q13049), TRIM33 (Q9UPN9), TRIM34 (Q9BYJ4), TRIM35 (Q9UPQ4), TRIM36 (Q9NQ86), TRIM37 (O94972), TRIM38 (O00635), TRIM39 (Q9HCM9), TRIM40 (Q6P9F5), TRIM41 (Q8WV44), TRIM45 (Q9H8W5), TRIM47 (Q96LD4), TRIM48 (Q8IWZ4), TRIM50 (Q86XT4), TRIM52 (Q96A61), TRIM55 (Q9BYV6), TRIM56 (Q9BRZ2), TRIM58 (Q8NG06), TRIM59 (Q8IWR1), TRIM62 (Q9BVG3), TRIM63 (Q969Q1), TRIM65 (Q6PJ69), TRIM68 (Q6AZZ1), TRIM69 (Q86WT6), TRIM72 (Q6ZMU5), MID2 (Q9UJV3), TRIM2 (Q9C040), TRIM3 (O75382), TRIM4 (Q9C037), TRIM5 (Q9C035), TRIM6 (Q9C030), TRIM7 (Q9C029), TRIM8 (Q9BZR9), TRIM9 (Q9C026), TRIML1 (Q8N9V2), TRIML2 (Q8N7C3), TTC3 (P53804), UBE4A (Q14139), UBE4B (O95155), UBR1 (Q8IWV7), UBR2 (Q8IWV8), UBR3 (Q6ZT12), UBR4 (Q5T4S7), UBR7 (Q8N806), UHRF1 (Q96T88), UHRF2 (Q96PU4), WDR24 (Q96S15), XIAP (P98170), ZFP91 (Q96JP5), RCHY1 (Q96PM5), ZNF598 (Q86UK7), ZNFX1 (Q9P2E3), ZNRF1 (Q8ND25), ZNRF2 (Q8NHG8), ZNRF3 (Q9ULT6), ZNRF4 (Q8WWF5), ZSWIM2 (Q8NEG5)
- Hoolock hoolock (Western hoolock gibbon) (Bunopithecus hoolock): TRIM5 (Q2YEM8)
- Human herpesvirus 1 (strain 17) (HHV-1) (Human herpes simplex virus 1): ICP0 (P08393)
- Human herpesvirus 2 (strain HG52) (HHV-2) (Human herpes simplex virus 2): RL2 (P28284)
- Human herpesvirus 8 type P (isolate GK18) (HHV-8) (Kaposi's sarcoma-associated herpesvirus): K5 (P90489), ORF50 (F5HCV3)
- Hylobates lar (Lar gibbon) (White-handed gibbon): TRIM5 (Q3ZEE5)
- Hyphantria cunea nuclear polyhedrosis virus (HcNPV): IE2 (Q2NNU1)
- Kluyveromyces lactis (strain ATCC 8585 / CBS 2359 / DSM 70799 / NBRC 1267 / NRRL Y-1140 / WM37) (Yeast) (Candida sphaerica): BRE1 (Q6CWM4), RAD18 (Q6CTZ8), RAD5 (Q6CJM4), UBR1 (O60014)
- Komagataella pastoris (Yeast) (Pichia pastoris): PEX10 (Q92265)
- Lagothrix lagotricha (Brown woolly monkey) (Humboldt's woolly monkey): TRIM5 (Q5D7H7)
- Legionella pneumophila (strain Paris): lubX (Q5X159)
- Legionella pneumophila subsp. pneumophila (strain Philadelphia 1 / ATCC 33152 / DSM 7513): lubX (Q5ZRQ0)
- Lotus japonicus (Lotus corniculatus var. japonicus): CERBERUS (C6L7U1), LIN (D1FP57)
- Lumpy skin disease virus (LSDV): LW010 (Q91T40)
- Macaca assamensis (Assam macaque) (Assamese macaque): TRIM5 (Q2YEN2)
- Macaca fascicularis (Crab-eating macaque) (Cynomolgus monkey): RNF40 (Q4R7K7), CBLL2 (Q4R361), CBLL1 (Q4R7I8), MAEA (Q4R9A8), MUL1 (Q4R7G8), NOSIP (Q4R7H4), PEX10 (Q8HXW8), RNF125 (Q95KF1), RNF133 (Q95K04), RNF146 (Q2PFU6), RNF220 (Q8HXD5), TRIM5 (Q587N6), ZNRF4 (Q4R6Y5)
- Macaca mulatta (Rhesus macaque): BRCA1 (Q6J6I9), IRF2BPL (Q2MJS2), PPP1R11 (Q5TM51), RING1 (Q8WMN5), RNF39 (Q5TM52), TRAF6 (B6CJY5), TRIM15 (Q5TM55), TRIM5 (Q0PF16)
- Macaca nemestrina (Pig-tailed macaque): TRIM5 (Q2YEN0)
- Medicago truncatula (Barrel medic) (Medicago tribuloides): LIN (D1FP53), PUB1 (E4NKF8)
- Mesocricetus auratus (Golden hamster): MDM2 (Q60524)
- Monkeypox virus (MPXV): OPG021 (A0A7H0DMZ7)
- Monkeypox virus (strain Zaire-96-I-16) (MPXV): OPG021 (Q8V571)
- Mus caroli (Ryukyu mouse) (Ricefield mouse): Mid1 (P82456)
- Mus musculus (Mouse): Ark2c (E9QAU8), Bard1 (O70445), Bfar (Q8R079), Birc2 (Q62210), Birc3 (O08863), Birc7 (A2AWP0), Brap (Q99MP8), Brca1 (P48754), Rnf20 (Q5DTM8), Rnf40 (Q3U319), Cblb (Q3TTA7), Cblc (Q80XL1), Cbl (P22682), Chfr (Q810L3), Stub1 (Q9WUD1), Traf3ip2 (Q8N7N6), Ccnb1ip1 (D3Z3K2), Cnot4 (Q8BT14), Cop1 (Q9R1A8), Dcst1 (Q059Y8), Dtx1 (Q61010), Dtx2 (Q8R3P2), Dtx3l (Q3UIR3), Dtx3 (Q80V91), Dtx4 (Q6PDK8), Dzip3 (Q7TPV2), E4f1 (Q8CCE9), Fancl (Q9CR14), Rnf130 (Q8VEM1), Cbll1 (Q9JIY2), Hltf (Q6PCN7), Irf2bp1 (Q8R3Y8), Irf2bpl (Q8K3X4), Jade2 (Q6ZQF7), Kcmf1 (Q80UY2), Trim71 (Q1PSW8), Lnx1 (O70263), Lrsam1 (Q80ZI6), Ltn1 (Q6A009), Maea (Q4VC33), Marchf1 (Q6NZQ8), Marchf2 (Q99M02), Marchf3 (Q8BRX9), Marchf4 (Q80TE3), Marchf5 (Q3KNM2), Marchf6 (Q6ZQ89), Marchf7 (Q9WV66), Marchf8 (Q9DBD2), Marchf9 (Q3TZ87), Marchf11 (Q8CBH7), Mdm2 (P23804), Mex3c (Q05A36), Mgrn1 (Q9D074), Mib1 (Q80SY4), Mib2 (Q8R516), Mkrn1 (Q9QXP6), Mkrn2 (Q9ERV1), Mkrn3 (Q60764), Msl2 (Q69ZF8), Mul1 (Q8VCM5), Mylip (Q8BM54), Neurl1b (Q0MW30), Neurl1 (Q923S6), Neurl3 (Q8CJC5), Nhlrc1 (Q8BR37), Nosip (Q9D6T0), Nsmce1 (Q9D720), Obi1 (Q8K2Y0), Peli1 (Q8C669), Peli2 (Q8BST6), Peli3 (Q8BXR6), Pex10 (B1AUE5), Pex2 (P55098), Phf7 (Q9DAG9), Pias1 (O88907), Pias2 (Q8C5D8), Pias4 (Q9JM05), Pja1 (O55176), Pja2 (Q80U04), Ppp1r11 (Q8K1L5), Ppil2 (Q9D787), Prpf19 (Q99KP6), Pdzrn3 (Q69ZS0), Rnf212b (D3Z423), Rad18 (Q9QXK2), Rag1 (P15919), Rbbp6 (P97868), Rbx1 (P62878), Rnf7 (Q9WTZ1), Rc3h1 (Q4VGL6), Rc3h2 (P0C090), Rffl (Q6ZQM0), Rfwd3 (Q8CIK8), Ring1 (O35730), Rnf2 (Q9CQJ4), Rmnd5a (Q80YQ8), Rmnd5b (Q91YQ7), Rnf103 (Q9R1W3), Rnf111 (Q99ML9), Rnf112 (Q96DY5), Rnf114 (Q9ET26), Rnf115 (Q9D0C1), Rnf121 (Q8R1Z9), Rnf123 (Q5XPI3), Rnf125 (Q9D9R0), Rnf126 (Q91YL2), Rnf128 (Q9D304), Rnf133 (Q14B02), Rnf135 (Q9CWS1), Rnf138 (Q9CQE0), Rnf139 (Q7TMV1), Rnf145 (Q5SWK7), Rnf146 (Q9CZW6), Rnf149 (Q3U2C5), Rnf152 (Q8BG47), Rnf157 (Q3TEL6), Rnf166 (Q3U9F6), Rnf167 (Q91XF4), Rnf168 (Q80XJ2), Rnf169 (E9Q7F2), Rnf170 (Q8CBG9), Rnf180 (Q3U827), Rnf181 (Q9CY62), Rnf182 (Q8C432), Rnf183 (Q8QZS5), Rnf185 (Q91YT2), Rnf186 (Q9D241), Rnf187 (Q8BFX1), Rnf213 (E9Q555), Rnf216 (P58283), Rnf220 (Q6PDX6), Rnf10 (Q3UIW5), Rlim (Q9WTV7), Rnf13 (O54965), Rnf25 (Q9QZR0), Rnf26 (Q8BUH7), Rnf34 (Q99KR6), Ubox5 (Q925F4), Rnf38 (Q8BI21), Rnf41 (Q8BH75), Rnf43 (Q5NCP0), Rnf4 (Q9QZS2), Rnf5 (O35445), Rnf6 (Q9DBU5), Rnf8 (Q8VC56), Rnft1 (Q9DCN7), Trim21 (Q62191), Sh3rf1 (Q69ZI1), Sh3rf2 (Q8BZT2), Sh3rf3 (Q8C120), Shprh (Q7TPQ3), Siah1a (P61092), Siah1b (Q06985), Siah2 (Q06986), Syvn1 (Q9DBY1), Trim24 (Q64127), Trim28 (Q62318), Tmem129 (Q8K304), Topors (Q80Z37), Trim30a (P15533), Trim34a (Q99PP6), Trim34b (K7N6K2), Traf2 (P39429), Traf3 (Q60803), Traf4 (Q61382), Traf6 (P70196), Traf7 (Q922B6), Traip (Q8VIG6), Trim10 (Q9WUH5), Trim11 (Q99PQ2), Trim13 (Q9CYB0), Trim16 (Q99PP9), Trim17 (Q7TPM3), Mid1 (O70583), Trim23 (Q8BGX0), Trim25 (Q61510), Trim26 (Q99PN3), Trim27 (Q62158), Trim31 (Q8R0K2), Trim32 (Q8CH72), Trim33 (Q99PP7), Trim35 (Q8C006), Trim36 (Q80WG7), Trim37 (Q6PCX9), Trim38 (Q5SZ99), Trim39 (Q9ESN2), Trim40 (Q3UWA4), Trim41 (Q5NCC3), Trim45 (Q6PFY8), Trim47 (Q8C0E3), Trim50 (Q810I2), Trim55 (G3X8Y1), Trim56 (Q80VI1), Trim58 (Q5NCC9), Trim59 (Q922Y2), Trim62 (Q80V85), Trim63 (Q38HM4), Trim65 (Q8BFW4), Trim68 (Q8K243), Trim69 (Q80X56), Trim72 (Q1XH17), Mid2 (Q9QUS6), Trim2 (Q9ESN6), Trim3 (Q9R1R2), Trim6 (Q8BGE7), Trim7 (Q923T7), Trim8 (Q99PJ2), Trim9 (Q8C7M3), Triml1 (Q8BVP1), Ttc3 (O88196), Ube4a (E9Q735), Ube4b (Q9ES00), Ubr1 (O70481), Ubr2 (Q6WKZ8), Ubr3 (Q5U430), Ubr4 (A2AN08), Ubr7 (Q8BU04), Uhrf1 (Q8VDF2), Uhrf2 (Q7TMI3), Wdr24 (Q8CFJ9), Xiap (Q60989), Zfp91 (Q62511), Rchy1 (Q9CR50), Znf598 (Q80YR4), Znfx1 (Q8R151), Znrf1 (Q91V17), Znrf2 (Q71FD5), Znrf3 (Q5SSZ7), Znrf4 (Q9DAH2), Zswim2 (Q9D9X6)
- Mus spretus (Western Mediterranean mouse) (Mus musculus spretus): Mid1 (P82457)
- Mycosarcoma maydis (Corn smut fungus) (Ustilago maydis): BRE1 (Q4P3X7), CYP8 (Q4P555), RAD5 (Q4PGG5)
- Myxoma virus (strain Lausanne) (MYXV): LAP (Q997C2)
- Neurospora crassa (strain ATCC 24698 / 74-OR23-1A / CBS 708.71 / DSM 1257 / FGSC 987): upl-1 (Q7S304), rkr-1 (Q7S834), ppi-2 (Q7RXA6), uvs-2 (P33288), mus-41 (Q7S1P9)
- Nomascus leucogenys (Northern white-cheeked gibbon) (Hylobates leucogenys): TRIM5 (Q1ACD7)
- Notamacropus eugenii (Tammar wallaby) (Macropus eugenii): MKRN1 (Q9TT91)
- Oncorhynchus mykiss (Rainbow trout) (Salmo gairdneri): rag1 (Q91187)
- Orgyia pseudotsugata multicapsid polyhedrosis virus (OpMNPV): IAP3 (P41437), IE2 (P32511)
- Oryctolagus cuniculus (Rabbit): HLTF (Q95216), RAG1 (P34088), RNF123 (A0A5F9C6I2), TRIM72 (Q1XH18)
- Oryza sativa subsp. indica (Rice): OsI_12825 (A2XK56), OsI_27296 (B8B5U8), BRE1A (A2XW69), BRE1B (A2ZAC2), GW2 (A4GWX9), SPL11 (A2ZLU6)
- Oryza sativa subsp. japonica (Rice): Os03g0188200 (Q8H7N9), Os04g0590900 (Q7XLY8), Os06g0535400 (Q5Z5F2), Os03g0650900 (Q7XZZ3), Os07g0673200 (Q7XI73), HUB1 (Q7XU27), HUB2 (Q336R3), MKRN (Q5ZA07), DIS1 (Q10L91), EL5.1 (Q9LRB7), GW2 (B9F4Q9), HEI10 (I6PL68), HIP1 (Q7XTV7), HRD1 (Q5Z880), IPI1 (Q5Z8R1), PRP19 (Q9AV81), PUB4 (Q6EUK7), PUB12 (Q5VRH9), PUB24 (Q10FT0), PUB57 (Q0DR28), PUB70 (Q5WA76), PUB73 (Q6K762), TUD1 (Q10PI9), SIRP1 (Q6AVN2), SPL11 (Q0IMG9), SRFP1 (Q10LI1), XBOS31 (Q94CT7), XBOS32 (Q6KAE5), XBOS33 (Q337A0), XBOS34 (Q7XI08), XBOS35 (Q7EZ44), XBOS36 (Q4JHE0), XB3 (Q65XV2), ZFP1 (Q5QLR5), RZFP34 (Q5JL96)
- Pan paniscus (Pygmy chimpanzee) (Bonobo): RING1 (A1YFY1), TRIM5 (Q1ACD8)
- Pan troglodytes (Chimpanzee): BRCA1 (Q9GKK8), PPP1R11 (Q7YR30), RING1 (A2T6X5), RNF114 (Q6J212), RNF39 (Q7YR31), TRIM10 (Q7YR32), TRIM15 (Q7YR33), TRIM26 (Q7YR34), TRIM39 (Q1XHU0), TRIM40 (Q1XHT8), TRIM5 (Q5D7J1)
- Papio anubis (Olive baboon): TRIM5 (Q5D7J2)
- Pichia angusta (Yeast) (Hansenula polymorpha): PEX10 (Q00940)
- Pisum sativum (Garden pea) (Lathyrus oleraceus): COP1 (P93471)
- Pithecia pithecia (White-faced saki): TRIM5 (Q5D7I2)
- Plecturocebus donacophilus (Bolivian gray titi monkey) (Callicebus donacophilus): TRIM5 (Q5D7H8)
- Pongo abelii (Sumatran orangutan) (Pongo pygmaeus abelii): RNF40 (Q5RAU7), CHFR (Q5RF77), DTX3 (Q5REG4), MAEA (Q5R532), MARCHF6 (Q5R9W1), MARCHF7 (Q5R9W2), NSMCE1 (Q5RAZ5), OBI1 (Q5RD97), PJA2 (Q5R4R1), RNF212B (Q5RBV9), RNF2 (Q5R9J5), RNF111 (Q5R476), RNF128 (Q5RF74), RNF139 (Q5RBT7), RNF146 (Q5REL3), RNF180 (Q5RAK3), RNF185 (Q5RFK9), RNF13 (Q5RCV8), RNF34 (Q5NVC7), RNF41 (Q5R7T5), RNF8 (Q5R4I2), SH3RF1 (Q5RBR0), TRIM16 (Q5R760), TRIM35 (Q5RBG2), TRIM5 (Q5C8T8), UBE4A (Q5R9G3)
- Pongo pygmaeus (Bornean orangutan): BRCA1 (Q6J6J0), TRIM5 (Q2YEM9)
- Pygathrix nemaeus (Red-shanked douc langur) (Simia nemaeus): TRIM5 (Q5D7I9)
- Rabbit fibroma virus (strain Kasza) (RFV) (Shope fibroma virus (strain Kasza)): s153R (Q9Q8T2)
- Rachiplusia ou multiple nucleopolyhedrovirus (strain R1) (RoMNPV): IE2 (Q8B9B2)
- Rattus norvegicus (Rat): Bard1 (Q9QZH2), Bfar (Q5PQN2), Brca1 (O54952), Rnf40 (Q8CJB9), Cblb (Q8K4S7), Cblc (G3V8H4), Stub1 (A6HD62), Rnf130 (Q6Y290), Irf2bpl (Q5EIC4), Trim71 (D3ZVM4), Maea (Q5RKJ1), Marchf2 (Q5I0I2), Marchf3 (Q5XIE5), Marchf7 (Q5XI50), Marchf10 (Q5XIV2), Marchf11 (A6P320), Mgrn1 (Q5XIQ4), Mib2 (Q68LP1), Mylip (D3ZDI6), Neurl3 (Q5M870), Nhlrc1 (Q6IMG5), Nsmce1 (Q499U6), Pex2 (P24392), PHD finger protein 7 (Q6AXW4), Pja2 (Q63364), Ppp1r11 (Q6MFY6), Prpf19 (Q9JMJ4), Pdzrn3 (P68907), Rffl (Q8CIN9), Ring1 (Q6MGB6), Rnf2 (Q4KLY4), Rnf103 (Q9EPZ8), Rnf112 (O70418), Rnf114 (Q6J2U6), Rnf123 (D3ZXK7), Rnf133 (Q6AY01), Rnf135 (Q5M929), Rnf138 (Q99PD2), Rnf146 (Q5XIK5), Rnf152 (D4A723), Rnf157 (M0R5D6), Rnf166 (Q6J1I7), Rnf167 (Q5XIL0), Rnf168 (B2RYR0), Rnf181 (Q6AXU4), Rnf182 (D3ZBM4), Rnf185 (Q568Y3), Rnf187 (D3Z8N2), Rnf10 (Q5XI59), Rnf13 (Q66HG0), Rnf34 (Q6AYH3), Rnf39 (Q920M2), Rnf4 (O88846), Rnf5 (Q5M807), Rnf8 (Q4KLN8), Sh3rf1 (Q71F54), Sh3rf2 (Q498M5), Siah1 (Q920M9), Siah2 (Q8R4T2), Trim28 (O08629), Traf6 (B5DF45), Trim11 (B1H278), Trim13 (Q5M7V1), Trim17 (Q9WV59), Mid1 (P82458), Trim23 (P36407), Trim26 (P62603), Trim35 (Q5RKG6), Trim39 (Q6MFZ5), Trim40 (Q6MFY8), Trim50 (Q810I1), Trim55 (Q5PQN5), Trim63 (Q91Z63), Trim69 (Q5BK82), Trim72 (A0JPQ4), Trim2 (D3ZQG6), Trim3 (O70277), Trim9 (Q91ZY8), Ttc3 (D3ZSP7), Ube4a (Q6P7A2), Ubr4 (Q2TL32), Uhrf1 (Q7TPK1), Xiap (Q9R0I6)
- Rhizopus delemar (strain RA 99-880 / ATCC MYA-4621 / FGSC 9543 / NRRL 43880) (Mucormycosis agent) (Rhizopus arrhizus var. delemar): cyp14 (P0C1J1)
- Saccharomyces cerevisiae (strain ATCC 204508 / S288c) (Baker's yeast): ASI1 (P54074), ASI3 (P53983), BRE1 (Q07457), DMA1 (P38823), DMA2 (P53924), SSM4 (P40318), FYV10 (P40492), HEL2 (Q05580), HRD1 (Q08109), IRC20 (Q06554), RKR1 (Q04781), MAG2 (Q06436), MOT2 (P34909), NSE1 (Q07913), PEP5 (P12868), PEX10 (Q05568), PIB1 (Q06651), PRP19 (P32523), RAD18 (P10862), RAD5 (P32849), RMD5 (Q12508), SLX5 (P32828), SLX8 (P40072), SNT2 (P53127), TUL1 (P36096), UBR1 (P19812), UBR2 (Q07963), UFD2 (P54860), ULS1 (Q08562)
- Saccharomyces cerevisiae (strain YJM789) (Baker's yeast): DMA2 (A6ZRW7)
- Saguinus labiatus (Red-chested mustached tamarin): TRIM5 (Q5C8U1)
- Saguinus oedipus (Cotton-top tamarin) (Oedipomidas oedipus): TRIM5 (Q1ACD5)
- Saimiri boliviensis boliviensis (Bolivian squirrel monkey): TRIM5 (Q5BN31)
- Saimiri sciureus (Common squirrel monkey): TRIM5 (Q5D7I0)
- Salmo salar (Atlantic salmon): rbx1 (Q8QG64), rnf146 (C0HBT3)
- Salmonella typhimurium (strain 14028s / SGSC 2262): slrP (D0ZRB2), sspH1 (D0ZVG2), sspH2 (D0ZPH9)
- Salmonella typhimurium (strain LT2 / SGSC1412 / ATCC 700720): slrP (Q8ZQQ2), sspH2 (P0CE12)
- Schistosoma mansoni (Blood fluke): SINA (Q86MW9)
- Schizosaccharomyces pombe (strain 972 / ATCC 24843) (Fission yeast): brl1 (Q1MTQ0), brl2 (O74563), dma1 (Q10322), doa10 (O60103), dsc1 (O43085), dsc2 (Q9UTK7), gid2 (O59668), gid9 (Q9URU9), SPCC1223.01 (Q76PD2), hrd1 (O74757), irc20 (Q9UTL9), rkr1 (O74349), nse1 (Q53EK2), vps11 (Q9P6N4), pas4 (Q9UUF0), cyp8 (Q09928), pqr1 (O14212), prp19 (O14011), rhp18 (O74747), rad8 (P36607), rbx1 (O13959), rfp1 (O13826), rfp2 (Q9UT72), slx8 (P87176), ubr11 (O13731), ubr1 (O60152), rrp1 (O13762), rrp2 (O60177), SPBC36B7.05c (Q9HGN5)
- Seriola quinqueradiata (Five-ray yellowtail): mkrn1 (Q8JFF3), mkrn2 (Q9DD48)
- Shigella boydii serotype 18 (strain CDC 3083-94 / BS512): ipaH9.8 (B2TT54)
- Shigella boydii serotype 4 (strain Sb227): ipaH9.8 (Q31SH3)
- Shigella dysenteriae serotype 1 (strain Sd197): ipaH9.8 (Q326Z6)
- Shigella flexneri: ipaH1.4 (A0A0H2USG1), ipaH2.5 (A0A0H2USC0), ipaH3 (Q83RJ4), ipaH4.5 (P18009), ipaH7.8 (P18014), ipaH9.8 (Q8VSC3)
- Shigella flexneri serotype X (strain 2002017): ipaH9.8 (D2AJU0)
- Shigella sonnei (strain Ss046): ipaH9.8 (Q3YTH5)
- Suid herpesvirus 1 (strain Indiana-Funkhauser / Becker) (SuHV-1) (Pseudorabies virus (strain Indiana-Funkhauser / Becker)): EP0 (P29129)
- Sus scrofa (Pig): RAG1 (Q867B5), RNF114 (Q6J1I8), TRAF6 (A7XUJ6), TRIM10 (O19085), TRIM15 (Q9TSW0), TRIM26 (O77666), TRIM50 (Q865W2)
- Swinepox virus (strain Kasza) (SWPV): LAP (P32225)
- Symphalangus syndactylus (Siamang) (Hylobates syndactylus): TRIM5 (Q1ACD6)
- Takifugu rubripes (Japanese pufferfish) (Fugu rubripes): mkrn1 (Q5NU14), mkrn2 (Q5NU13)
- Tetraodon nigroviridis (Spotted green pufferfish) (Chelonodon nigroviridis): mkrn1 (Q4SRI6)
- Thermothelomyces thermophilus (strain ATCC 42464 / BCRC 31852 / DSM 1799) (Sporotrichum thermophile): PEX10 (G2Q0E2)
- Vaccinia virus (strain LC16m8) (VACV): OPG021 (P0C775)
- Varicella-zoster virus (strain Dumas) (HHV-3) (Human herpesvirus 3): 61 (P09309)
- Variola virus (isolate Human/India/Ind3/1967) (VARV) (Smallpox virus): OPG021 (Q76R05)
- Verticillium dahliae (strain VdLs.17 / ATCC MYA-4575 / FGSC 10137) (Verticillium wilt): BRE1 (G2XHL4), HRD1 (G2X3L2)
- White spot syndrome virus (isolate Shrimp/China/Tongan/1996) (WSSV) (White spot bacilliform virus): WSV222 (Q77J49), WSV403 (Q8VAK2)
- Xenopus laevis (African clawed frog): birc7-a (Q8JHV9), birc7-b (A9ULZ2), cblb-a (Q6GQL0), cblb-b (Q6NRE7), chfr (Q5FWP4), dtx1 (Q8AW93), cbll1 (Q4V7X9), kcmf1 (Q6GPB6), maea (Q6GR10), marchf2 (Q5PQ35), marchf3 (Q0IH10), marchf5 (Q6GM44), marchf8 (Q5XH39), mdm2 (P56273), mib1 (Q6GNY1), mkrn1 (Q6GLT5), mkrn2 (B0F0H3), mul1 (Q6NTT6), nosip (Q6NUH3), nsmce1 (Q6PAF4), pex2.L (A0A1L8FZ98), ppp1r11 (Q6DDH0), pex10.S (A0A1L8FG46), pex10.L (A0A1L8FM16), rnf111-a (Q90ZT7), rnf111-b (Q6NRV8), rnf111-c (Q66J97), rnf126-a (Q7T0Q3), rnf126-b (Q6IRP0), rnf152-a (Q6GND7), rnf152-b (Q68EV7), rag1 (Q91829), rc3h1 (Q6NUC6), rnf12-a (Q641J8), rnf12-b (Q7T037), rfwd3.L (A0A1L8GLK3), rfwd3.S (A0A974CYQ5), rmnd5a (Q6GLP4), rnf121 (Q6DD32), rnf128 (Q8AWW4), rnf138 (Q1L721), rnf146 (Q6GQD5), rnf149 (Q6NRX0), rnf157 (Q6INH1), rnf166 (Q3KPU8), rnf168 (Q6INS5), rnf170 (Q5PPX5), rnf181 (Q6GPV5), rnf182 (Q6INB3), rnf10 (Q32NQ8), rnf41 (Q5FWL3), rnf8-A (Q7ZX20), rnf8-B (Q6NRG0), rnft1 (Q6NTV1), rnf2-a (Q66J69), rnf2-b (Q7ZWM8), sh3rf1 (Q6NRD3), siah2 (Q9I8X5), syvn1-a (Q6NRL6), syvn1-b (Q5XHH7), tmem129 (Q6IR55), traip (Q6NRV0), traf6-a (Q3MV19), traf6-b (Q6DJN2), trim33 (Q56R14), trim72 (Q6PGR9), uhrf1 (B6CHA3), wdr24 (Q7ZX22), xiap (A5D8Q0), znrf1 (Q66KG7), znrf3 (Q4KLR8)
- Xenopus tropicalis (Western clawed frog) (Silurana tropicalis): birc7 (A9JTP3), cblb (Q6DFR2), chfr (Q6P256), trim71 (F6QEU4), ltn1 (A0JM49), marchf2 (Q28EX7), marchf3 (Q68FA7), marchf8 (Q28IK8), mkrn2 (Q6GLD9), nosip (Q6P829), nsmce1 (Q6P881), ppp1r11 (Q6GLB0), rmnd5a (Q640V2), rnf111 (Q0V9R0), rnf121 (Q6P360), rnf126 (Q6DIP3), rnf146 (Q66JE4), rnf168 (B0BLU1), rnf170 (Q28DS3), rnf181 (Q5M974), rnf12 (Q07G42), rnf43 (P0DPR2), rnft1 (Q28GL3), sh3rf1 (Q28E95), tmem129 (Q0IJ33), traf6 (Q28DL4), trim72 (Q640S6), uhrf1 (F6UA42), xiap (Q5BKL8), znrf1 (F7EP40), znrf3 (Q08D68)
- Yaba monkey tumor virus (strain VR587) (YMTV): LAP (Q6TV02)
- Yaba-like disease virus (YLDV): 5L (Q9DHV7)
- Yarrowia lipolytica (strain CLIB 122 / E 150) (Yeast) (Candida lipolytica): BRE1 (Q6CF78), RAD18 (Q6CHI1), RAD5 (Q6C2R8)

This is EC 2.3.2.27, RING-type E3 ubiquitin transferase.
Other names: RING E3 ligase; ubiquitin transferase RING E3
Class: Transferases (EC 2.-.-.-) > Acyltransferases (EC 2.3.-.-) > Aminoacyltransferases (EC 2.3.2.-)
Comments:
- RING E3 ubiquitin transferases serve as mediators bringing the ubiquitin-charged E2 ubiquitin-conjugating enzyme (EC 2.3.2.23) and an acceptor protein together to enable the direct transfer of ubiquitin through the formation of an isopeptide bond between the C-terminal glycine residue of ubiquitin and the epsilon-amino group of an L-lysine residue of the acceptor protein.
- Unlike EC 2.3.2.26 the RING-E3 domain does not form a catalytic thioester intermediate with ubiquitin.
- Many members of the RING-type E3 ubiquitin transferase family are not able to bind a substrate directly, and form a complex with a cullin scaffold protein and a substrate recognition module (the complexes are named CRL for Cullin-RING-Ligase).
- In these complexes, the RING-type E3 ubiquitin transferase provides an additional function, mediating the transfer of a NEDD8 protein from a dedicated E2 carrier to the cullin protein (see EC 2.3.2.32). cf. EC 2.3.2.31.
- Formerly EC 6.3.2.19 and EC 6.3.2.21.
